Pathway: tetrahydrofolate interconversion
Organism: Bacteroides thetaiotaomicron (strain ATCC 29148 / DSM 2079 / JCM 5827 / CCUG 10774 / NCTC 10582 / VPI-5482 / E50)

Class: One-carbon metabolism

Member: Formate--tetrahydrofolate ligase, gene fhs (BT_0737), UniProt Q8A9S8, EC 6.3.4.3
  (6S)-5,6,7,8-tetrahydrofolate + formate + ATP = (6R)-10-formyltetrahydrofolate + ADP + phosphate [RHEA:20221]
  Evidence for the pathway: by sequence model
Member: Bifunctional protein FolD, gene folD (BT_1607), UniProt Q8A7B8, EC 1.5.1.5, 3.5.4.9
  (6R)-5,10-methylene-5,6,7,8-tetrahydrofolate + NADP(+) = (6R)-5,10-methenyltetrahydrofolate + NADPH [RHEA:22812]
  (6R)-5,10-methenyltetrahydrofolate + H2O = (6R)-10-formyltetrahydrofolate + H(+) [RHEA:23700]
  Function: Catalyzes the oxidation of 5,10-methylenetetrahydrofolate to 5,10-methenyltetrahydrofolate and then the hydrolysis of 5,10-methenyltetrahydrofolate to 10-formyltetrahydrofolate.
  Evidence for the pathway: by sequence model
Member: Serine hydroxymethyltransferase, gene glyA (BT_0738), UniProt Q8A9S7, EC 2.1.2.1
  (6R)-5,10-methylene-5,6,7,8-tetrahydrofolate + glycine + H2O = (6S)-5,6,7,8-tetrahydrofolate + L-serine [RHEA:15481]
  Cofactors: pyridoxal 5'-phosphate
  Location: Cytoplasm
  Evidence for the pathway: by sequence model
